NCAM signaling for neurite out-growth
Signed pathway graph from Reactome. Organism: Homo sapiens.
Genes (9): CREB1, FYN, GRB2, NCAM1, PTK2, PTPRA, RPS6KA5, SOS1, SRC

ATP activates or gives rise to (+) Multiple phosphorylated FAK bound to NCAM:pFyn; CREB1; NCAM1 complexed with pFyn-Y420; RPS6KA5; ADP
RPS6KA5 activates or gives rise to (+) CREB1; RPS6KA5; ADP
CREB1 activates or gives rise to (+) ADP; CREB1
FYN activates or gives rise to (+) NCAM1 complexed with pFyn-Y420
GTP activates or gives rise to (+) p21 RAS:GTP; GDP
p21 RAS:GDP activates or gives rise to (+) p21 RAS:GTP; GDP
NCAM1 cis-homodimer is a complex of NCAM1
NCAM1:FGFR-1 is a complex of NCAM1 cis-homodimer, FGFR1c homodimer
NCAM1:NCAM1 trans-homodimers is a complex of NCAM1 cis-homodimer
NCAM1 complexed with Fyn is a complex of FYN, NCAM1:NCAM1 trans-homodimers
Fyn:NCAM1:RPTP-alpha is a complex of UniProt:P18433 PTPRA subunit 20 802 20-802, Spectrin heterodimer, NCAM1 complexed with Fyn
Fyn:NCAM1:RPTP-alpha activates or gives rise to (+) ADP; NCAM1 complexed with pFyn-Y420
pFAK (391) bound to NCAM1:pFyn is a complex of NCAM1 complexed with pFyn-Y420, PTK2, ATP
pFAK (391) bound to NCAM1:pFyn activates or gives rise to (+) Multiple phosphorylated FAK bound to NCAM:pFyn; ADP
phosphate is released or formed from UniProt:P18433 PTPRA subunit 20 802 20-802, Spectrin heterodimer, NCAM1 complexed with Fyn
UniProt:P12931-1 SRC activates or gives rise to (+) ADP
ADP is released or formed from NCAM1 complexed with pFyn-Y420, PTK2, ATP
Grb2:pFAK bound to NCAM1:pFyn is a complex of UniProt:P62993-1 GRB2, Multiple phosphorylated FAK bound to NCAM:pFyn
Grb2:Sos:pFAK bound to NCAM1:pFyn is a complex of Grb2:Sos:pFAK bound to NCAM1:pFyn, SOS1, Grb2:pFAK bound to NCAM1:pFyn
Grb2:Sos:pFAK bound to NCAM1:pFyn activates or gives rise to (+) GDP